# HisR regulon

Organism: Staphylococcus aureus subsp. aureus N315
Source: RegPrecise 3
Regulator type: Transcription factor
Regulation mode: repressor
Size: 13 genes in 4 operons
Method: comparative genomics reconstruction; positions are relative to the first gene's start codon

Regulated operons:
Operon yuiF-SA0805
  Site: CGCTTTAGTTCGATAGAGCG at -38 (score 5)
  yuiF (SA0804): Histidine permease
  SA0805: putative esterase
Operon SA0417
  Site: CGCTTTAACGCTTTAAAGGA at -27 (score 5.5)
  SA0417: putative sodium-dependent transporter
Operon hisZ-hisG-hisD-hisC-hisB-hisH-hisA-hisF-hisIE
  Site: CACTTTAGTGTGGTAGAGAA at -84 (score 4.7)
  hisZ (SA2472): ATP phosphoribosyltransferase regulatory subunit (EC 2.4.2.17)
  hisG (SA2471): ATP phosphoribosyltransferase catalytic subunit (EC 2.4.2.17)
  hisD (SA2470): Histidinol dehydrogenase (EC 1.1.1.23)
  hisC (SA2469): Histidinol-phosphate aminotransferase (EC 2.6.1.9)
  hisB (SA2468): Imidazoleglycerol-phosphate dehydratase (EC 4.2.1.19)
  hisH (SA2467): Imidazole glycerol phosphate synthase amidotransferase subunit (EC 2.4.2.-)
  hisA (SA2466): Phosphoribosylformimino-5-aminoimidazole carboxamide ribotide isomerase (EC 5.3.1.16)
  hisF (SA2465): Imidazole glycerol phosphate synthase cyclase subunit (EC 4.1.3.-)
  hisIE (SA2464): Phosphoribosyl-AMP cyclohydrolase (EC 3.5.4.19) / Phosphoribosyl-ATP pyrophosphatase (EC 3.6.1.31)
Operon hisR
  Site: CACTTTAATAGATTAATGCG at -62 (score 5.2)
  hisR (SA1723): Predicted histidine repressor, TrpR family

Biological process: Histidine biosynthesis
Effector: Histidine
Regulator family: TrpR
Regulator locus tag: SA1723
Regulog: HisR - Staphylococcaceae
